Canonical and non-canonical NFKB signalling pathways
Potential Role of Nuclear Factor κB in Diabetic Cardiomyopathy. O. Lorenzo, et al. Mediators Inflamm. 2011;2011:652097. PMC3136091, F1

Canonical and non-canonical NF-κB signalling pathways. (a) The classical NF-κB pathway activation follows a trans-phosphorylation chain from the specific activated receptors to the IκB proteins. This triggers NF-κB heterodimer to entry into the nucleus and control the gene expression by binding to κB sites within promoter regions. (b) In the non-canonical signaling, trans-phosphorylation and proteasome degradation are needed before active NF-κB can access into the nucleus. TNFR: TNFα receptor; IL1R: IL-1β receptor.

Candidate Homo sapiens genes, from OCR of the figure and alias matching: RELA, BCL3, RELB
